Glcalpha1-3Man (cpd23933) in ModelSEED biochemistry

formula C12H22O11, charge 0; SMILES OC[C@H]1O[C@H](O[C@@H]2[C@H](O)[C@@H](O)O[C@H](CO)[C@H]2O)[C@H](O)[C@@H](O)[C@@H]1O; InChIKey QIGJYVCQYDKYDW-ZINHCKEWSA-N

Synonyms: D-glucosyl-alpha(1->3)- alpha-D-mannose; Glcalpha(1-3)Man; glucosyl alpha1,3 mannose; glucosyl-alpha1,3 mannose

MetaCyc CPD-13557

Formed in:
- H2O + Glc-Man9-GlcNAcs <=> Glcalpha1-3Man + Glc-Man8-GlcNAcs (rxn17910, EC 3.2.1.130)
- H2O + GlcMan9GlcNAc2-proteins <=> Glcalpha1-3Man + Man8-GlcNAc2-protein-A123B12 (rxn42687, EC 3.2.1.130)